Pathway figure: CySBGN overview
Paper: CySBGN: A Cytoscape plug-in to integrate SBGN maps. Emanuel Gonçalves, et al. BMC Bioinformatics. 2013;14:17-17. PMC3599859, F1
Text mining of the figure suggests these Homo sapiens genes: AFA, COMP, NEDE

Caption: CySBGN overview. CySBGN overview. Diagram (a) shows a small part of the imported diagram of the central plant metabolism with 1324 nodes and 1322 edges. Diagram (b) depicts par of the imported MAPK cascade model. Diagram (c) represents the glycolysis metabolic pathway. Panel (d) is the Data Panel of Cytoscape where the user can check the node and edge attributes loaded from the SBGN-ML file. Both diagram (a) and (b) are part of the core validation tests of CySBGN. All these examples are part of the test examples of libSBGN and the examples of SBGN. All the test files are available on CySBGN project web page http://sourceforge.net/projects/cysbgn/.
